# References for The Channel-forming Otopetrin (OTOP) Family (TC 1.A.110)

Chen, Q., W. Zeng, J. She, X.C. Bai, and Y. Jiang. (2019). Structural and functional characterization of an otopetrin family proton channel. Elife 8:.
Danmaliki, G.I. and P.M. Hwang. (2020). Solution NMR spectroscopy of membrane proteins. Biochim. Biophys. Acta. Biomembr 1862: 183356. [Epub: Ahead of Print]
Hu, J., Y. Han, A. Luo, H. Zhang, L. Tian, H. Cai, B. Xue, R. Lai, and L. Luo. (2024). Gating elements for carvacrol activation of the OTOP1 proton channel. Commun Biol 7: 1106.
Huang, S. and S. Qian. (2022). Advances in otolith-related protein research. Front Neurosci 16: 956200.
Hughes, I., B. Blasiole, D. Huss, M.E. Warchol, N.P. Rath, B. Hurle, E. Ignatova, J.D. Dickman, R. Thalmann, R. Levenson, and D.M. Ornitz. (2004). Otopetrin 1 is required for otolith formation in the zebrafish Danio rerio. Dev Biol 276: 391-402.
Hughes, I., J. Binkley, B. Hurle, E.D. Green, , A. Sidow, and D.M. Ornitz. (2008). Identification of the Otopetrin Domain, a conserved domain in vertebrate otopetrins and invertebrate otopetrin-like family members. BMC Evol Biol 8: 41.
Hughes, I., M. Saito, P.H. Schlesinger, and D.M. Ornitz. (2007). Otopetrin 1 activation by purinergic nucleotides regulates intracellular calcium. Proc. Natl. Acad. Sci. USA 104: 12023-12028.
Hurle, B., T. Marques-Bonet, F. Antonacci, I. Hughes, J.F. Ryan, , E.E. Eichler, D.M. Ornitz, and E.D. Green. (2011). Lineage-specific evolution of the vertebrate Otopetrin gene family revealed by comparative genomic analyses. BMC Evol Biol 11: 23.
Li, B., Y. Wang, A. Castro, C. Ng, Z. Wang, H. Chaudhry, Z. Agbaje, G.A. Ulloa, and Y. Yu. (2022). The roles of two extracellular loops in proton sensing and permeation in human Otop1 proton channel. Commun Biol 5: 1110.
Saotome, K., B. Teng, C.C.A. Tsui, W.H. Lee, Y.H. Tu, J.P. Kaplan, M.S.P. Sansom, E.R. Liman, and A.B. Ward. (2019). Structures of the otopetrin proton channels Otop1 and Otop3. Nat Struct Mol Biol 26: 518-525.
Sasaki, O., S. Yano-Nashimoto, and S. Yamaguchi. (2024). A proton channel, Otopetrin 1 (OTOP1) is N-glycosylated at two asparagine residues in third extracellular loop. J Cell Physiol 239: e31403.
Söllner, C., H. Schwarz, R. Geisler, and T. Nicolson. (2004). Mutated otopetrin 1 affects the genesis of otoliths and the localization of Starmaker in zebrafish. Dev Genes Evol 214: 582-590.
Teng, B., J.P. Kaplan, Z. Liang, Z. Krieger, Y.H. Tu, B. Burendei, A.B. Ward, and E.R. Liman. (2022). Structural motifs for subtype-specific pH-sensitive gating of vertebrate otopetrin proton channels. Elife 11:.
Tu, Y.H., A.J. Cooper, B. Teng, R.B. Chang, D.J. Artiga, H.N. Turner, E.M. Mulhall, W. Ye, A.D. Smith, and E.R. Liman. (2018). An evolutionarily conserved gene family encodes proton-selective ion channels. Science 359: 1047-1050.